SLIRP (chromosome 14 open reading frame 156)
Signalling relations curated in SPIKE. Organism: Homo sapiens.

- Interacts with: EPB41 (Y2H) [PMID 17145710, 17353931]; FTSJ1 (Y2H) [PMID 17145710, 17353931]; HLA-B (Y2H) [PMID 17145710, 17353931]; TRAF6 (Y2H) [PMID 17145710, 17353931]